Cannabinol
Rattus norvegicus, Comparative Toxicogenomics Database, MeSH D002187

Cannabinol binds to protein:
- Cnr1 (PMID 19679411)

Interactions in context:
- Cannabinol inhibits the reaction [Norepinephrine results in increased activity of AANAT protein] (PMID 16805813)
- Cannabinol inhibits the reaction [[Lipopolysaccharides co-treated with IFNG protein] results in increased abundance of Nitric Oxide] (PMID 11520904)
- Rimonabant inhibits the reaction [Cannabinol inhibits the reaction [[Lipopolysaccharides co-treated with IFNG protein] results in increased abundance of Nitric Oxide]] (PMID 11520904)
- Cannabinol binds to and results in increased activity of TRPV2 protein (PMID 18550765)

Effects on cell and tissue processes:
- Cannabinol results in increased cellular metabolic process, in Embryo, Mammalian, Cerebral Cortex, Neurons, Cells, Cultured (PMID 31104297)
- Cannabinol inhibits the reaction [[Norepinephrine results in increased melatonin biosynthetic process] which results in increased abundance of Melatonin], in Pineal Gland (PMID 16805813)
